MNXR136607: rll_503

Reaction: 8 CO2 (MNXM13) + 15 NADP(+) (MNXM5) + Oleoyl-[acyl-carrier protein] (MNXM728703) + 8 ACP (MNXM740696) + 8 H2O (WATER) = Acyl-[acyl-carrier protein] (MNXM729096) + 8 Malonyl-acyl-carrierprotein- (MNXM731940) + 15 NADPH (MNXM738702)
Not balanced or not checked.
Compounds:
- CO2 (MNXM13; chebi:16526), CO2, charge 0, SMILES O=C=O
- NADP(+) (MNXM5; chebi:58349), C21H25N7O17P3, charge -3, SMILES NC(=O)C1=CC=C[N+]([C@@H]2O[C@H](COP(=O)([O-])OP(=O)([O-])OC[C@H]3O[C@@H](N4C=NC5=C4N=CN=C5N)[C@H](OP(=O)([O-])[O-])[C@@H]3O)[C@@H](O)[C@H]2O)=C1
- Oleoyl-[acyl-carrier protein] (MNXM728703; keggC:C01203), C18H33OS*, charge 0, SMILES [*]SC(=O)CCCCCCC/C=C\CCCCCCCC
- ACP (MNXM740696; seedM:cpd11493)
- H2O (WATER; mnx:WATER), H2O, charge 0, SMILES [H]O[H]
- Acyl-[acyl-carrier protein] (MNXM729096; seedM:cpd11628)
- Malonyl-acyl-carrierprotein- (MNXM731940; seedM:cpd11492)
- NADPH (MNXM738702; chebi:57783), C21H26N7O17P3, charge -4, SMILES NC(=O)C1=CN([C@@H]2O[C@H](COP(=O)([O-])OP(=O)([O-])OC[C@H]3O[C@@H](N4C=NC5=C4N=CN=C5N)[C@H](OP(=O)([O-])[O-])[C@@H]3O)[C@@H](O)[C@H]2O)C=CC1

The same reaction in each source database:
- ModelSEED rxn11310 (rll_503): 15 NADPH + 15 H+ + 8 Malonyl-acyl-carrierprotein- + Acyl-[acyl-carrier protein] = 8 H2O + 15 NADP + 8 CO2 + 8 ACP + Octadecenoyl-ACP
